fenoterol
Type: synthetic organic, approved drug

Targets:
β1-adrenoceptor [ADRB1] (agonist; pEC50 7.4-8.5; human; PMID 20590599, 25324048, 15716385, 40887869, 36495629)
β1-adrenoceptor [ADRB1] (agonist; pKi 4.7-5.0; human; PMID 14730417, 20590599, 25324048, 40887869)
β2-adrenoceptor [ADRB2] (agonist; pKi 6.1-7.0; human; PMID 14730417, 20590599, 24454993, 25324048, 40887869)
β2-adrenoceptor [ADRB2] (agonist; pEC50 6.1-9.6; human; PMID 20590599, 35732075, 40887869, 36495629)
β3-adrenoceptor [ADRB3] (agonist; pEC50 7.6-7.7; human; PMID 20590599, 16129733, 36495629)
β3-adrenoceptor [ADRB3] (agonist; pKi 4.3-5.4; human; PMID 14730417, 21152092, 20590599)